Curated chemical-gene interactions, Comparative Toxicogenomics Database
Organism: Neogale vison

The compound results in increased expression of protein:
- PYY (PMID 37286030)

Effects on cell and tissue processes:
- the compound affects serotonin metabolic process, in Plasma (PMID 37286030)
- [the compound affects serotonin metabolic process] which results in increased abundance of Serotonin, in Plasma (PMID 37286030)

Compound: nivalenol (MeSH C038405)
